MNXR97514: Dimethylamine symport

Reaction: PMF (MNXM01) [side 1] + dimethylamine (MNXM796) [side 1] = PMF (MNXM01) [side 2] + dimethylamine (MNXM796) [side 2]
Mass and charge balanced. Transport between compartments.

The same reaction in each source database:
- BiGG DMAt: H+ [cytosol] + Dimethylamine [cytosol] = H+ [extracellular] + Dimethylamine [extracellular]
- ModelSEED rxn10497 (Dimethylamine symport; DMAt): H+ [outside] + (CH3)2NH [outside] = H+ [inside] + (CH3)2NH [inside]
- VMH DMAt2r: h [extracellular] + Dimethylamine [extracellular] => h [cytosol] + Dimethylamine [cytosol]
- VMH DMAt2rpp: h [periplasm] + Dimethylamine [periplasm] => h [cytosol] + Dimethylamine [cytosol]
